Permethrin
Pediculus humanus capitis, Comparative Toxicogenomics Database, MeSH D026023

Interactions in context:
- PARA protein mutant form results in decreased susceptibility to Permethrin (PMID 18252244)
- PARA protein results in increased susceptibility to Permethrin (PMID 18252244)
